GNAO1 (part 2 of 5)
Type: protein
Organism: Homo sapiens
Identifier: P09471
Protein name: Guanine nucleotide-binding protein G(o) subunit alpha

Curated causal relations that act on it:
- CNR1 (Cannabinoid receptor 1) up-regulates the activity of GNAO1 by binding.
  Evidence (PMID 37742189; Homo sapiens, HEK-293A cell; Subtype(s): GoA, GoB; Source: Bouvier, Martemyanov; Cell line: HEK293T (Bouvier, Martemyanov); % of 1' G protein subtype (GproteinDb merged): 99%): Here, we quantitatively measure the enzymatic activity of GPCRs in living cells and reveal the G protein selectivity of 124 GPCRs with the exact rank order of their G protein preference. Using this information, we establish a classification of GPCRs by functional selectivity, discover the existence of a G12/13-coupled receptor, G15-coupled receptors, and a variety of subclasses for Gi/o-, Gq-, and Gs-coupled receptors, culminating in development of the predictive algorithm of G protein selectivity.
  Evidence (PMID 31160049; Homo sapiens, HEK-293A cell; GPCR-Ga dataset): Here we systematically quantified ligand-induced interactions between 148 GPCRs and all 11 unique G alpha subunit C-termini. For each receptor, we probed chimeric G alpha subunit activation via a transforming growth factor-alpha (TGF alpha) shedding response in HEK293 cells lacking endogenous Gq/11- and G12/13- signaling.   We defined positive coupling if any member of the subfamily scored LogRAi ≥ -1 and negative coupling if all of the members scored LogRAi < -1 (Figure 3A-B). ROC analysis gives AUC = 0.78 (Figure S4A) when considering high-confidence known coupling data and suggested a threshold of LogRAi ≥ -1.0 for defining true couplings.   The score associated to this interaction has a LogRAi ≥ -1.0.
  Evidence (PMID 35302493; Homo sapiens, HEK-293A cell; Subtype(s): GoA, GoB; Source: Bouvier, Martemyanov; Cell line: HEK293T (Bouvier, Martemyanov); % of 1' G protein subtype (GproteinDb merged): 99%): This study describes the development and validation of a genetically encoded ebBRET-based biosensor platform allowing live-cell mapping of GPCR-G protein coupling preferences covering 12 heterotrimeric G proteins. Profiling of 100 therapeutically relevant human GPCRs resulted in 1500 pathway-specific concentration-response curves and revealed a great diversity of coupling profiles ranging from exquisite selectivity to broad promiscuity.In our dataset, which is the first using unmodified GPCRs and Gα proteins (except for Gs), 29% of the receptors coupled to only one family, whereas others displayed more promiscuity by coupling to 2, 3, or 4 families (36%, 25%, and 10%, respectively).
- CNR2 (Cannabinoid receptor 2) up-regulates the activity of GNAO1 by binding.
  Evidence (PMID 31160049; Homo sapiens, HEK-293A cell; GPCR-Ga dataset): Here we systematically quantified ligand-induced interactions between 148 GPCRs and all 11 unique G alpha subunit C-termini. For each receptor, we probed chimeric G alpha subunit activation via a transforming growth factor-alpha (TGF alpha) shedding response in HEK293 cells lacking endogenous Gq/11- and G12/13- signaling.   We defined positive coupling if any member of the subfamily scored LogRAi ≥ -1 and negative coupling if all of the members scored LogRAi < -1 (Figure 3A-B). ROC analysis gives AUC = 0.78 (Figure S4A) when considering high-confidence known coupling data and suggested a threshold of LogRAi ≥ -1.0 for defining true couplings.   The score associated to this interaction has a LogRAi ≥ -1.0.
  Evidence (PMID 35302493; Homo sapiens, HEK-293A cell; Subtype(s): GoA, GoB; Source: Bouvier; Cell line: HEK293T (Bouvier); % of 1' G protein subtype (GproteinDb merged): 97%): This study describes the development and validation of a genetically encoded ebBRET-based biosensor platform allowing live-cell mapping of GPCR-G protein coupling preferences covering 12 heterotrimeric G proteins. Profiling of 100 therapeutically relevant human GPCRs resulted in 1500 pathway-specific concentration-response curves and revealed a great diversity of coupling profiles ranging from exquisite selectivity to broad promiscuity.In our dataset, which is the first using unmodified GPCRs and Gα proteins (except for Gs), 29% of the receptors coupled to only one family, whereas others displayed more promiscuity by coupling to 2, 3, or 4 families (36%, 25%, and 10%, respectively).
- CRHR1 (Corticotropin-releasing hormone receptor 1) up-regulates the activity of GNAO1 by binding.
  Evidence (PMID 35302493; Homo sapiens, HEK-293A cell; Subtype(s): GoA, GoB; Source: Bouvier, Martemyanov; Cell line: HEK293T (Bouvier, Martemyanov); % of 1' G protein subtype (GproteinDb merged): 75%): This study describes the development and validation of a genetically encoded ebBRET-based biosensor platform allowing live-cell mapping of GPCR-G protein coupling preferences covering 12 heterotrimeric G proteins. Profiling of 100 therapeutically relevant human GPCRs resulted in 1500 pathway-specific concentration-response curves and revealed a great diversity of coupling profiles ranging from exquisite selectivity to broad promiscuity.In our dataset, which is the first using unmodified GPCRs and Gα proteins (except for Gs), 29% of the receptors coupled to only one family, whereas others displayed more promiscuity by coupling to 2, 3, or 4 families (36%, 25%, and 10%, respectively).
  Evidence (PMID 37742189; Homo sapiens, HEK-293A cell; Subtype(s): GoA, GoB; Source: Bouvier, Martemyanov; Cell line: HEK293T (Bouvier, Martemyanov); % of 1' G protein subtype (GproteinDb merged): 75%): Here, we quantitatively measure the enzymatic activity of GPCRs in living cells and reveal the G protein selectivity of 124 GPCRs with the exact rank order of their G protein preference. Using this information, we establish a classification of GPCRs by functional selectivity, discover the existence of a G12/13-coupled receptor, G15-coupled receptors, and a variety of subclasses for Gi/o-, Gq-, and Gs-coupled receptors, culminating in development of the predictive algorithm of G protein selectivity.
- CRHR2 (Corticotropin-releasing hormone receptor 2) up-regulates the activity of GNAO1 by binding.
  Evidence (PMID 37742189; Homo sapiens, HEK-293A cell; Subtype(s): GoA, GoB; Source: Bouvier, Martemyanov; Cell line: HEK293T (Bouvier, Martemyanov); % of 1' G protein subtype (GproteinDb merged): 76%): Here, we quantitatively measure the enzymatic activity of GPCRs in living cells and reveal the G protein selectivity of 124 GPCRs with the exact rank order of their G protein preference. Using this information, we establish a classification of GPCRs by functional selectivity, discover the existence of a G12/13-coupled receptor, G15-coupled receptors, and a variety of subclasses for Gi/o-, Gq-, and Gs-coupled receptors, culminating in development of the predictive algorithm of G protein selectivity.
  Evidence (PMID 35302493; Homo sapiens, HEK-293A cell; Subtype(s): GoA, GoB; Source: Bouvier, Martemyanov; Cell line: HEK293T (Bouvier, Martemyanov); % of 1' G protein subtype (GproteinDb merged): 76%): This study describes the development and validation of a genetically encoded ebBRET-based biosensor platform allowing live-cell mapping of GPCR-G protein coupling preferences covering 12 heterotrimeric G proteins. Profiling of 100 therapeutically relevant human GPCRs resulted in 1500 pathway-specific concentration-response curves and revealed a great diversity of coupling profiles ranging from exquisite selectivity to broad promiscuity.In our dataset, which is the first using unmodified GPCRs and Gα proteins (except for Gs), 29% of the receptors coupled to only one family, whereas others displayed more promiscuity by coupling to 2, 3, or 4 families (36%, 25%, and 10%, respectively).
- CXCR2 (C-X-C chemokine receptor type 2) up-regulates the activity of GNAO1 by binding.
  Evidence (PMID 35302493; Homo sapiens, HEK-293A cell; Subtype(s): GoA, GoB; Source: Bouvier; Cell line: HEK293T (Bouvier); % of 1' G protein subtype (GproteinDb merged): 100%): This study describes the development and validation of a genetically encoded ebBRET-based biosensor platform allowing live-cell mapping of GPCR-G protein coupling preferences covering 12 heterotrimeric G proteins. Profiling of 100 therapeutically relevant human GPCRs resulted in 1500 pathway-specific concentration-response curves and revealed a great diversity of coupling profiles ranging from exquisite selectivity to broad promiscuity.In our dataset, which is the first using unmodified GPCRs and Gα proteins (except for Gs), 29% of the receptors coupled to only one family, whereas others displayed more promiscuity by coupling to 2, 3, or 4 families (36%, 25%, and 10%, respectively).
- CXCR4 (C-X-C chemokine receptor type 4) up-regulates the activity of GNAO1 by binding.
  Evidence (PMID 37742189; Homo sapiens, HEK-293A cell; Subtype(s): GoA, GoB; Source: Bouvier, Martemyanov; Cell line: HEK293T (Bouvier, Martemyanov); % of 1' G protein subtype (GproteinDb merged): 96%): Here, we quantitatively measure the enzymatic activity of GPCRs in living cells and reveal the G protein selectivity of 124 GPCRs with the exact rank order of their G protein preference. Using this information, we establish a classification of GPCRs by functional selectivity, discover the existence of a G12/13-coupled receptor, G15-coupled receptors, and a variety of subclasses for Gi/o-, Gq-, and Gs-coupled receptors, culminating in development of the predictive algorithm of G protein selectivity.
  Evidence (PMID 35302493; Homo sapiens, HEK-293A cell; Subtype(s): GoA, GoB; Source: Bouvier, Martemyanov; Cell line: HEK293T (Bouvier, Martemyanov); % of 1' G protein subtype (GproteinDb merged): 96%): This study describes the development and validation of a genetically encoded ebBRET-based biosensor platform allowing live-cell mapping of GPCR-G protein coupling preferences covering 12 heterotrimeric G proteins. Profiling of 100 therapeutically relevant human GPCRs resulted in 1500 pathway-specific concentration-response curves and revealed a great diversity of coupling profiles ranging from exquisite selectivity to broad promiscuity.In our dataset, which is the first using unmodified GPCRs and Gα proteins (except for Gs), 29% of the receptors coupled to only one family, whereas others displayed more promiscuity by coupling to 2, 3, or 4 families (36%, 25%, and 10%, respectively).
- CXCR5 (C-X-C chemokine receptor type 5) up-regulates the activity of GNAO1 by binding.
  Evidence (PMID 35302493; Homo sapiens, HEK-293A cell; Subtype(s): GoA, GoB; Source: Bouvier; Cell line: HEK293T (Bouvier); % of 1' G protein subtype (GproteinDb merged): 100%): This study describes the development and validation of a genetically encoded ebBRET-based biosensor platform allowing live-cell mapping of GPCR-G protein coupling preferences covering 12 heterotrimeric G proteins. Profiling of 100 therapeutically relevant human GPCRs resulted in 1500 pathway-specific concentration-response curves and revealed a great diversity of coupling profiles ranging from exquisite selectivity to broad promiscuity.In our dataset, which is the first using unmodified GPCRs and Gα proteins (except for Gs), 29% of the receptors coupled to only one family, whereas others displayed more promiscuity by coupling to 2, 3, or 4 families (36%, 25%, and 10%, respectively).
- CYSLTR1 (Cysteinyl leukotriene receptor 1) up-regulates the activity of GNAO1 by binding.
  Evidence (PMID 35302493; Homo sapiens, HEK-293A cell; Subtype(s): GoA, GoB; Source: Bouvier; Cell line: HEK293T (Bouvier); % of 1' G protein subtype (GproteinDb merged): 98%): This study describes the development and validation of a genetically encoded ebBRET-based biosensor platform allowing live-cell mapping of GPCR-G protein coupling preferences covering 12 heterotrimeric G proteins. Profiling of 100 therapeutically relevant human GPCRs resulted in 1500 pathway-specific concentration-response curves and revealed a great diversity of coupling profiles ranging from exquisite selectivity to broad promiscuity.In our dataset, which is the first using unmodified GPCRs and Gα proteins (except for Gs), 29% of the receptors coupled to only one family, whereas others displayed more promiscuity by coupling to 2, 3, or 4 families (36%, 25%, and 10%, respectively).
- CYSLTR2 (Cysteinyl leukotriene receptor 2) up-regulates the activity of GNAO1 by binding.
  Evidence (PMID 35302493; Homo sapiens, HEK-293A cell; Subtype(s): GoA, GoB; Source: Bouvier; Cell line: HEK293T (Bouvier); % of 1' G protein subtype (GproteinDb merged): 80%): This study describes the development and validation of a genetically encoded ebBRET-based biosensor platform allowing live-cell mapping of GPCR-G protein coupling preferences covering 12 heterotrimeric G proteins. Profiling of 100 therapeutically relevant human GPCRs resulted in 1500 pathway-specific concentration-response curves and revealed a great diversity of coupling profiles ranging from exquisite selectivity to broad promiscuity.In our dataset, which is the first using unmodified GPCRs and Gα proteins (except for Gs), 29% of the receptors coupled to only one family, whereas others displayed more promiscuity by coupling to 2, 3, or 4 families (36%, 25%, and 10%, respectively).
- DRD1 (Dopamine receptor D1) up-regulates the activity of GNAO1 by binding.
  Evidence (PMID 35302493; Homo sapiens, HEK-293A cell; Subtype(s): GoB; Source: Bouvier; Cell line: HEK293T (Bouvier); % of 1' G protein subtype (GproteinDb merged): 56%): This study describes the development and validation of a genetically encoded ebBRET-based biosensor platform allowing live-cell mapping of GPCR-G protein coupling preferences covering 12 heterotrimeric G proteins. Profiling of 100 therapeutically relevant human GPCRs resulted in 1500 pathway-specific concentration-response curves and revealed a great diversity of coupling profiles ranging from exquisite selectivity to broad promiscuity.In our dataset, which is the first using unmodified GPCRs and Gα proteins (except for Gs), 29% of the receptors coupled to only one family, whereas others displayed more promiscuity by coupling to 2, 3, or 4 families (36%, 25%, and 10%, respectively).
- DRD2 (Dopamine receptor D2) up-regulates the activity of GNAO1 by binding.
  Evidence (PMID 35302493; Homo sapiens, HEK-293A cell; Subtype(s): GoA, GoB; Source: Bouvier, Martemyanov; Cell line: HEK293T (Bouvier, Martemyanov); % of 1' G protein subtype (GproteinDb merged): 100%): This study describes the development and validation of a genetically encoded ebBRET-based biosensor platform allowing live-cell mapping of GPCR-G protein coupling preferences covering 12 heterotrimeric G proteins. Profiling of 100 therapeutically relevant human GPCRs resulted in 1500 pathway-specific concentration-response curves and revealed a great diversity of coupling profiles ranging from exquisite selectivity to broad promiscuity.In our dataset, which is the first using unmodified GPCRs and Gα proteins (except for Gs), 29% of the receptors coupled to only one family, whereas others displayed more promiscuity by coupling to 2, 3, or 4 families (36%, 25%, and 10%, respectively).
  Evidence (PMID 37742189; Homo sapiens, HEK-293A cell; Subtype(s): GoA, GoB; Source: Bouvier, Martemyanov; Cell line: HEK293T (Bouvier, Martemyanov); % of 1' G protein subtype (GproteinDb merged): 100%): Here, we quantitatively measure the enzymatic activity of GPCRs in living cells and reveal the G protein selectivity of 124 GPCRs with the exact rank order of their G protein preference. Using this information, we establish a classification of GPCRs by functional selectivity, discover the existence of a G12/13-coupled receptor, G15-coupled receptors, and a variety of subclasses for Gi/o-, Gq-, and Gs-coupled receptors, culminating in development of the predictive algorithm of G protein selectivity.
  Evidence (PMID 31160049; Homo sapiens, HEK-293A cell; GPCR-Ga dataset): Here we systematically quantified ligand-induced interactions between 148 GPCRs and all 11 unique G alpha subunit C-termini. For each receptor, we probed chimeric G alpha subunit activation via a transforming growth factor-alpha (TGF alpha) shedding response in HEK293 cells lacking endogenous Gq/11- and G12/13- signaling.   We defined positive coupling if any member of the subfamily scored LogRAi ≥ -1 and negative coupling if all of the members scored LogRAi < -1 (Figure 3A-B). ROC analysis gives AUC = 0.78 (Figure S4A) when considering high-confidence known coupling data and suggested a threshold of LogRAi ≥ -1.0 for defining true couplings.   The score associated to this interaction has a LogRAi ≥ -1.0.
- DRD3 (Dopamine receptor D3) up-regulates the activity of GNAO1 by binding.
  Evidence (PMID 31160049; Homo sapiens, HEK-293A cell; GPCR-Ga dataset): Here we systematically quantified ligand-induced interactions between 148 GPCRs and all 11 unique G alpha subunit C-termini. For each receptor, we probed chimeric G alpha subunit activation via a transforming growth factor-alpha (TGF alpha) shedding response in HEK293 cells lacking endogenous Gq/11- and G12/13- signaling.   We defined positive coupling if any member of the subfamily scored LogRAi ≥ -1 and negative coupling if all of the members scored LogRAi < -1 (Figure 3A-B). ROC analysis gives AUC = 0.78 (Figure S4A) when considering high-confidence known coupling data and suggested a threshold of LogRAi ≥ -1.0 for defining true couplings.   The score associated to this interaction has a LogRAi ≥ -1.0.
  Evidence (PMID 37742189; Homo sapiens, HEK-293A cell; Subtype(s): GoA; Source: Martemyanov; Cell line: HEK293T (Martemyanov); % of 1' G protein subtype (GproteinDb merged): 100%): Here, we quantitatively measure the enzymatic activity of GPCRs in living cells and reveal the G protein selectivity of 124 GPCRs with the exact rank order of their G protein preference. Using this information, we establish a classification of GPCRs by functional selectivity, discover the existence of a G12/13-coupled receptor, G15-coupled receptors, and a variety of subclasses for Gi/o-, Gq-, and Gs-coupled receptors, culminating in development of the predictive algorithm of G protein selectivity.
- DRD4 (Dopamine receptor D4) up-regulates the activity of GNAO1 by binding.
  Evidence (PMID 31160049; Homo sapiens, HEK-293A cell; GPCR-Ga dataset): Here we systematically quantified ligand-induced interactions between 148 GPCRs and all 11 unique G alpha subunit C-termini. For each receptor, we probed chimeric G alpha subunit activation via a transforming growth factor-alpha (TGF alpha) shedding response in HEK293 cells lacking endogenous Gq/11- and G12/13- signaling.   We defined positive coupling if any member of the subfamily scored LogRAi ≥ -1 and negative coupling if all of the members scored LogRAi < -1 (Figure 3A-B). ROC analysis gives AUC = 0.78 (Figure S4A) when considering high-confidence known coupling data and suggested a threshold of LogRAi ≥ -1.0 for defining true couplings.   The score associated to this interaction has a LogRAi ≥ -1.0.
  Evidence (PMID 37742189; Homo sapiens, HEK-293A cell; Subtype(s): GoA; Source: Martemyanov; Cell line: HEK293T (Martemyanov); % of 1' G protein subtype (GproteinDb merged): 100%): Here, we quantitatively measure the enzymatic activity of GPCRs in living cells and reveal the G protein selectivity of 124 GPCRs with the exact rank order of their G protein preference. Using this information, we establish a classification of GPCRs by functional selectivity, discover the existence of a G12/13-coupled receptor, G15-coupled receptors, and a variety of subclasses for Gi/o-, Gq-, and Gs-coupled receptors, culminating in development of the predictive algorithm of G protein selectivity.
- DRD5 (Dopamine receptor D5) up-regulates the activity of GNAO1 by binding.
  Evidence (PMID 37742189; Homo sapiens, HEK-293A cell; Subtype(s): GoA, GoB; Source: Bouvier, Martemyanov; Cell line: HEK293T (Bouvier, Martemyanov); % of 1' G protein subtype (GproteinDb merged): 70%): Here, we quantitatively measure the enzymatic activity of GPCRs in living cells and reveal the G protein selectivity of 124 GPCRs with the exact rank order of their G protein preference. Using this information, we establish a classification of GPCRs by functional selectivity, discover the existence of a G12/13-coupled receptor, G15-coupled receptors, and a variety of subclasses for Gi/o-, Gq-, and Gs-coupled receptors, culminating in development of the predictive algorithm of G protein selectivity.
  Evidence (PMID 31160049; Homo sapiens; GPCR-Ga dataset): Here we systematically quantified ligand-induced interactions between 148 GPCRs and all 11 unique G alpha subunit C-termini. For each receptor, we probed chimeric G alpha subunit activation via a transforming growth factor-alpha (TGF alpha) shedding response in HEK293 cells lacking endogenous Gq/11- and G12/13- signaling.   We defined positive coupling if any member of the subfamily scored LogRAi ≥ -1 and negative coupling if all of the members scored LogRAi < -1 (Figure 3A-B). ROC analysis gives AUC = 0.78 (Figure S4A) when considering high-confidence known coupling data and suggested a threshold of LogRAi ≥ -1.0 for defining true couplings.   The score associated to this interaction has a LogRAi ≥ -1.0.
  Evidence (PMID 35302493; Homo sapiens, HEK-293A cell; Subtype(s): GoA, GoB; Source: Bouvier, Martemyanov; Cell line: HEK293T (Bouvier, Martemyanov); % of 1' G protein subtype (GproteinDb merged): 70%): This study describes the development and validation of a genetically encoded ebBRET-based biosensor platform allowing live-cell mapping of GPCR-G protein coupling preferences covering 12 heterotrimeric G proteins. Profiling of 100 therapeutically relevant human GPCRs resulted in 1500 pathway-specific concentration-response curves and revealed a great diversity of coupling profiles ranging from exquisite selectivity to broad promiscuity.In our dataset, which is the first using unmodified GPCRs and Gα proteins (except for Gs), 29% of the receptors coupled to only one family, whereas others displayed more promiscuity by coupling to 2, 3, or 4 families (36%, 25%, and 10%, respectively).
- EDNRA (Endothelin-1 receptor) up-regulates the activity of GNAO1 by binding.
  Evidence (PMID 31160049; Homo sapiens; GPCR-Ga dataset): Here we systematically quantified ligand-induced interactions between 148 GPCRs and all 11 unique G alpha subunit C-termini. For each receptor, we probed chimeric G alpha subunit activation via a transforming growth factor-alpha (TGF alpha) shedding response in HEK293 cells lacking endogenous Gq/11- and G12/13- signaling.   We defined positive coupling if any member of the subfamily scored LogRAi ≥ -1 and negative coupling if all of the members scored LogRAi < -1 (Figure 3A-B). ROC analysis gives AUC = 0.78 (Figure S4A) when considering high-confidence known coupling data and suggested a threshold of LogRAi ≥ -1.0 for defining true couplings.   The score associated to this interaction has a LogRAi ≥ -1.0.
  Evidence (PMID 37742189; Homo sapiens, HEK-293A cell; Subtype(s): GoA, GoB; Source: Bouvier, Martemyanov; Cell line: HEK293T (Bouvier, Martemyanov); % of 1' G protein subtype (GproteinDb merged): 96%): Here, we quantitatively measure the enzymatic activity of GPCRs in living cells and reveal the G protein selectivity of 124 GPCRs with the exact rank order of their G protein preference. Using this information, we establish a classification of GPCRs by functional selectivity, discover the existence of a G12/13-coupled receptor, G15-coupled receptors, and a variety of subclasses for Gi/o-, Gq-, and Gs-coupled receptors, culminating in development of the predictive algorithm of G protein selectivity.
  Evidence (PMID 35302493; Homo sapiens, HEK-293A cell; Subtype(s): GoA, GoB; Source: Bouvier, Martemyanov; Cell line: HEK293T (Bouvier, Martemyanov); % of 1' G protein subtype (GproteinDb merged): 96%): This study describes the development and validation of a genetically encoded ebBRET-based biosensor platform allowing live-cell mapping of GPCR-G protein coupling preferences covering 12 heterotrimeric G proteins. Profiling of 100 therapeutically relevant human GPCRs resulted in 1500 pathway-specific concentration-response curves and revealed a great diversity of coupling profiles ranging from exquisite selectivity to broad promiscuity.In our dataset, which is the first using unmodified GPCRs and Gα proteins (except for Gs), 29% of the receptors coupled to only one family, whereas others displayed more promiscuity by coupling to 2, 3, or 4 families (36%, 25%, and 10%, respectively).
- EDNRB (Endothelin receptor type B) up-regulates the activity of GNAO1 by binding.
  Evidence (PMID 31160049; Homo sapiens, HEK-293A cell; GPCR-Ga dataset): Here we systematically quantified ligand-induced interactions between 148 GPCRs and all 11 unique G alpha subunit C-termini. For each receptor, we probed chimeric G alpha subunit activation via a transforming growth factor-alpha (TGF alpha) shedding response in HEK293 cells lacking endogenous Gq/11- and G12/13- signaling.   We defined positive coupling if any member of the subfamily scored LogRAi ≥ -1 and negative coupling if all of the members scored LogRAi < -1 (Figure 3A-B). ROC analysis gives AUC = 0.78 (Figure S4A) when considering high-confidence known coupling data and suggested a threshold of LogRAi ≥ -1.0 for defining true couplings.   The score associated to this interaction has a LogRAi ≥ -1.0.
  Evidence (PMID 37742189; Homo sapiens, HEK-293A cell; Subtype(s): GoA; Source: Martemyanov; Cell line: HEK293T (Martemyanov); % of 1' G protein subtype (GproteinDb merged): 100%): Here, we quantitatively measure the enzymatic activity of GPCRs in living cells and reveal the G protein selectivity of 124 GPCRs with the exact rank order of their G protein preference. Using this information, we establish a classification of GPCRs by functional selectivity, discover the existence of a G12/13-coupled receptor, G15-coupled receptors, and a variety of subclasses for Gi/o-, Gq-, and Gs-coupled receptors, culminating in development of the predictive algorithm of G protein selectivity.
- F2R (Proteinase-activated receptor 1) up-regulates the activity of GNAO1 by binding.
  Evidence (PMID 31160049; Homo sapiens; GPCR-Ga dataset): Here we systematically quantified ligand-induced interactions between 148 GPCRs and all 11 unique G alpha subunit C-termini. For each receptor, we probed chimeric G alpha subunit activation via a transforming growth factor-alpha (TGF alpha) shedding response in HEK293 cells lacking endogenous Gq/11- and G12/13- signaling.   We defined positive coupling if any member of the subfamily scored LogRAi ≥ -1 and negative coupling if all of the members scored LogRAi < -1 (Figure 3A-B). ROC analysis gives AUC = 0.78 (Figure S4A) when considering high-confidence known coupling data and suggested a threshold of LogRAi ≥ -1.0 for defining true couplings.   The score associated to this interaction has a LogRAi ≥ -1.0.
  Evidence (PMID 35302493; Homo sapiens, HEK-293A cell; Subtype(s): GoA, GoB; Source: Bouvier; Cell line: HEK293T (Bouvier); % of 1' G protein subtype (GproteinDb merged): 82%): This study describes the development and validation of a genetically encoded ebBRET-based biosensor platform allowing live-cell mapping of GPCR-G protein coupling preferences covering 12 heterotrimeric G proteins. Profiling of 100 therapeutically relevant human GPCRs resulted in 1500 pathway-specific concentration-response curves and revealed a great diversity of coupling profiles ranging from exquisite selectivity to broad promiscuity.In our dataset, which is the first using unmodified GPCRs and Gα proteins (except for Gs), 29% of the receptors coupled to only one family, whereas others displayed more promiscuity by coupling to 2, 3, or 4 families (36%, 25%, and 10%, respectively).
- F2RL1 (Proteinase-activated receptor 2) up-regulates the activity of GNAO1 by binding.
  Evidence (PMID 31160049; Homo sapiens, HEK-293A cell; GPCR-Ga dataset): Here we systematically quantified ligand-induced interactions between 148 GPCRs and all 11 unique G alpha subunit C-termini. For each receptor, we probed chimeric G alpha subunit activation via a transforming growth factor-alpha (TGF alpha) shedding response in HEK293 cells lacking endogenous Gq/11- and G12/13- signaling.   We defined positive coupling if any member of the subfamily scored LogRAi ≥ -1 and negative coupling if all of the members scored LogRAi < -1 (Figure 3A-B). ROC analysis gives AUC = 0.78 (Figure S4A) when considering high-confidence known coupling data and suggested a threshold of LogRAi ≥ -1.0 for defining true couplings.   The score associated to this interaction has a LogRAi ≥ -1.0.
  Evidence (PMID 35302493; Homo sapiens, HEK-293A cell; Subtype(s): GoA, GoB; Source: Bouvier; Cell line: HEK293T (Bouvier); % of 1' G protein subtype (GproteinDb merged): 89%): This study describes the development and validation of a genetically encoded ebBRET-based biosensor platform allowing live-cell mapping of GPCR-G protein coupling preferences covering 12 heterotrimeric G proteins. Profiling of 100 therapeutically relevant human GPCRs resulted in 1500 pathway-specific concentration-response curves and revealed a great diversity of coupling profiles ranging from exquisite selectivity to broad promiscuity.In our dataset, which is the first using unmodified GPCRs and Gα proteins (except for Gs), 29% of the receptors coupled to only one family, whereas others displayed more promiscuity by coupling to 2, 3, or 4 families (36%, 25%, and 10%, respectively).
- F2RL2 (Proteinase-activated receptor 3) up-regulates the activity of GNAO1 by binding.
  Evidence (PMID 31160049; Homo sapiens, HEK-293A cell; GPCR-Ga dataset): Here we systematically quantified ligand-induced interactions between 148 GPCRs and all 11 unique G alpha subunit C-termini. For each receptor, we probed chimeric G alpha subunit activation via a transforming growth factor-alpha (TGF alpha) shedding response in HEK293 cells lacking endogenous Gq/11- and G12/13- signaling.   We defined positive coupling if any member of the subfamily scored LogRAi ≥ -1 and negative coupling if all of the members scored LogRAi < -1 (Figure 3A-B). ROC analysis gives AUC = 0.78 (Figure S4A) when considering high-confidence known coupling data and suggested a threshold of LogRAi ≥ -1.0 for defining true couplings.   The score associated to this interaction has a LogRAi ≥ -1.0.
- F2RL3 (Proteinase-activated receptor 4) up-regulates the activity of GNAO1 by binding.
  Evidence (PMID 31160049; Homo sapiens, HEK-293A cell; GPCR-Ga dataset): Here we systematically quantified ligand-induced interactions between 148 GPCRs and all 11 unique G alpha subunit C-termini. For each receptor, we probed chimeric G alpha subunit activation via a transforming growth factor-alpha (TGF alpha) shedding response in HEK293 cells lacking endogenous Gq/11- and G12/13- signaling.   We defined positive coupling if any member of the subfamily scored LogRAi ≥ -1 and negative coupling if all of the members scored LogRAi < -1 (Figure 3A-B). ROC analysis gives AUC = 0.78 (Figure S4A) when considering high-confidence known coupling data and suggested a threshold of LogRAi ≥ -1.0 for defining true couplings.   The score associated to this interaction has a LogRAi ≥ -1.0.
- FFAR1 (Free fatty acid receptor 1) up-regulates the activity of GNAO1 by binding.
  Evidence (PMID 31160049; Homo sapiens, HEK-293A cell; GPCR-Ga dataset): Here we systematically quantified ligand-induced interactions between 148 GPCRs and all 11 unique G alpha subunit C-termini. For each receptor, we probed chimeric G alpha subunit activation via a transforming growth factor-alpha (TGF alpha) shedding response in HEK293 cells lacking endogenous Gq/11- and G12/13- signaling.   We defined positive coupling if any member of the subfamily scored LogRAi ≥ -1 and negative coupling if all of the members scored LogRAi < -1 (Figure 3A-B). ROC analysis gives AUC = 0.78 (Figure S4A) when considering high-confidence known coupling data and suggested a threshold of LogRAi ≥ -1.0 for defining true couplings.   The score associated to this interaction has a LogRAi ≥ -1.0.
- FFAR2 (Free fatty acid receptor 2) up-regulates the activity of GNAO1 by binding.
  Evidence (PMID 31160049; Homo sapiens, HEK-293A cell; GPCR-Ga dataset): Here we systematically quantified ligand-induced interactions between 148 GPCRs and all 11 unique G alpha subunit C-termini. For each receptor, we probed chimeric G alpha subunit activation via a transforming growth factor-alpha (TGF alpha) shedding response in HEK293 cells lacking endogenous Gq/11- and G12/13- signaling.   We defined positive coupling if any member of the subfamily scored LogRAi ≥ -1 and negative coupling if all of the members scored LogRAi < -1 (Figure 3A-B). ROC analysis gives AUC = 0.78 (Figure S4A) when considering high-confidence known coupling data and suggested a threshold of LogRAi ≥ -1.0 for defining true couplings.   The score associated to this interaction has a LogRAi ≥ -1.0.
- FFAR3 (Free fatty acid receptor 3) up-regulates the activity of GNAO1 by binding.
  Evidence (PMID 35302493; Homo sapiens, HEK-293A cell; Subtype(s): GoA, GoB; Source: Bouvier; Cell line: HEK293T (Bouvier); % of 1' G protein subtype (GproteinDb merged): 100%): This study describes the development and validation of a genetically encoded ebBRET-based biosensor platform allowing live-cell mapping of GPCR-G protein coupling preferences covering 12 heterotrimeric G proteins. Profiling of 100 therapeutically relevant human GPCRs resulted in 1500 pathway-specific concentration-response curves and revealed a great diversity of coupling profiles ranging from exquisite selectivity to broad promiscuity.In our dataset, which is the first using unmodified GPCRs and Gα proteins (except for Gs), 29% of the receptors coupled to only one family, whereas others displayed more promiscuity by coupling to 2, 3, or 4 families (36%, 25%, and 10%, respectively).
- FFAR4 (Free fatty acid receptor 4) up-regulates the activity of GNAO1 by binding.
  Evidence (PMID 31160049; Homo sapiens, HEK-293A cell; GPCR-Ga dataset): Here we systematically quantified ligand-induced interactions between 148 GPCRs and all 11 unique G alpha subunit C-termini. For each receptor, we probed chimeric G alpha subunit activation via a transforming growth factor-alpha (TGF alpha) shedding response in HEK293 cells lacking endogenous Gq/11- and G12/13- signaling.   We defined positive coupling if any member of the subfamily scored LogRAi ≥ -1 and negative coupling if all of the members scored LogRAi < -1 (Figure 3A-B). ROC analysis gives AUC = 0.78 (Figure S4A) when considering high-confidence known coupling data and suggested a threshold of LogRAi ≥ -1.0 for defining true couplings.   The score associated to this interaction has a LogRAi ≥ -1.0.
- GALR1 (Galanin receptor type 1) up-regulates the activity of GNAO1 by binding.
  Evidence (PMID 31160049; Homo sapiens, HEK-293A cell; GPCR-Ga dataset): Here we systematically quantified ligand-induced interactions between 148 GPCRs and all 11 unique G alpha subunit C-termini. For each receptor, we probed chimeric G alpha subunit activation via a transforming growth factor-alpha (TGF alpha) shedding response in HEK293 cells lacking endogenous Gq/11- and G12/13- signaling.   We defined positive coupling if any member of the subfamily scored LogRAi ≥ -1 and negative coupling if all of the members scored LogRAi < -1 (Figure 3A-B). ROC analysis gives AUC = 0.78 (Figure S4A) when considering high-confidence known coupling data and suggested a threshold of LogRAi ≥ -1.0 for defining true couplings.   The score associated to this interaction has a LogRAi ≥ -1.0.
  Evidence (PMID 37742189; Homo sapiens, HEK-293A cell; Subtype(s): GoA; Source: Martemyanov; Cell line: HEK293T (Martemyanov); % of 1' G protein subtype (GproteinDb merged): 100%): Here, we quantitatively measure the enzymatic activity of GPCRs in living cells and reveal the G protein selectivity of 124 GPCRs with the exact rank order of their G protein preference. Using this information, we establish a classification of GPCRs by functional selectivity, discover the existence of a G12/13-coupled receptor, G15-coupled receptors, and a variety of subclasses for Gi/o-, Gq-, and Gs-coupled receptors, culminating in development of the predictive algorithm of G protein selectivity.
- GALR2 (Galanin receptor type 2) up-regulates the activity of GNAO1 by binding.
  Evidence (PMID 37742189; Homo sapiens, HEK-293A cell; Subtype(s): GoA; Source: Martemyanov; Cell line: HEK293T (Martemyanov); % of 1' G protein subtype (GproteinDb merged): 11%): Here, we quantitatively measure the enzymatic activity of GPCRs in living cells and reveal the G protein selectivity of 124 GPCRs with the exact rank order of their G protein preference. Using this information, we establish a classification of GPCRs by functional selectivity, discover the existence of a G12/13-coupled receptor, G15-coupled receptors, and a variety of subclasses for Gi/o-, Gq-, and Gs-coupled receptors, culminating in development of the predictive algorithm of G protein selectivity.
- GALR3 (Galanin receptor type 3) up-regulates the activity of GNAO1 by binding.
  Evidence (PMID 31160049; Homo sapiens, HEK-293A cell; GPCR-Ga dataset): Here we systematically quantified ligand-induced interactions between 148 GPCRs and all 11 unique G alpha subunit C-termini. For each receptor, we probed chimeric G alpha subunit activation via a transforming growth factor-alpha (TGF alpha) shedding response in HEK293 cells lacking endogenous Gq/11- and G12/13- signaling.   We defined positive coupling if any member of the subfamily scored LogRAi ≥ -1 and negative coupling if all of the members scored LogRAi < -1 (Figure 3A-B). ROC analysis gives AUC = 0.78 (Figure S4A) when considering high-confidence known coupling data and suggested a threshold of LogRAi ≥ -1.0 for defining true couplings.   The score associated to this interaction has a LogRAi ≥ -1.0.
  Evidence (PMID 37742189; Homo sapiens, HEK-293A cell; Subtype(s): GoA; Source: Martemyanov; Cell line: HEK293T (Martemyanov); % of 1' G protein subtype (GproteinDb merged): 100%): Here, we quantitatively measure the enzymatic activity of GPCRs in living cells and reveal the G protein selectivity of 124 GPCRs with the exact rank order of their G protein preference. Using this information, we establish a classification of GPCRs by functional selectivity, discover the existence of a G12/13-coupled receptor, G15-coupled receptors, and a variety of subclasses for Gi/o-, Gq-, and Gs-coupled receptors, culminating in development of the predictive algorithm of G protein selectivity.
- GCGR (Glucagon receptor) up-regulates the activity of GNAO1 by binding.
  Evidence (PMID 37742189; Homo sapiens, HEK-293A cell; Subtype(s): GoA, GoB; Source: Bouvier, Martemyanov; Cell line: HEK293T (Bouvier, Martemyanov); % of 1' G protein subtype (GproteinDb merged): 79%): Here, we quantitatively measure the enzymatic activity of GPCRs in living cells and reveal the G protein selectivity of 124 GPCRs with the exact rank order of their G protein preference. Using this information, we establish a classification of GPCRs by functional selectivity, discover the existence of a G12/13-coupled receptor, G15-coupled receptors, and a variety of subclasses for Gi/o-, Gq-, and Gs-coupled receptors, culminating in development of the predictive algorithm of G protein selectivity.
  Evidence (PMID 35302493; Homo sapiens, HEK-293A cell; Subtype(s): GoA, GoB; Source: Bouvier, Martemyanov; Cell line: HEK293T (Bouvier, Martemyanov); % of 1' G protein subtype (GproteinDb merged): 79%): This study describes the development and validation of a genetically encoded ebBRET-based biosensor platform allowing live-cell mapping of GPCR-G protein coupling preferences covering 12 heterotrimeric G proteins. Profiling of 100 therapeutically relevant human GPCRs resulted in 1500 pathway-specific concentration-response curves and revealed a great diversity of coupling profiles ranging from exquisite selectivity to broad promiscuity.In our dataset, which is the first using unmodified GPCRs and Gα proteins (except for Gs), 29% of the receptors coupled to only one family, whereas others displayed more promiscuity by coupling to 2, 3, or 4 families (36%, 25%, and 10%, respectively).
- GHSR (Growth hormone secretagogue receptor type 1) up-regulates the activity of GNAO1 by binding.
  Evidence (PMID 35302493; Homo sapiens, HEK-293A cell; Subtype(s): GoA, GoB; Source: Bouvier; Cell line: HEK293T (Bouvier); % of 1' G protein subtype (GproteinDb merged): 88%): This study describes the development and validation of a genetically encoded ebBRET-based biosensor platform allowing live-cell mapping of GPCR-G protein coupling preferences covering 12 heterotrimeric G proteins. Profiling of 100 therapeutically relevant human GPCRs resulted in 1500 pathway-specific concentration-response curves and revealed a great diversity of coupling profiles ranging from exquisite selectivity to broad promiscuity.In our dataset, which is the first using unmodified GPCRs and Gα proteins (except for Gs), 29% of the receptors coupled to only one family, whereas others displayed more promiscuity by coupling to 2, 3, or 4 families (36%, 25%, and 10%, respectively).
  Evidence (PMID 31160049; Homo sapiens, HEK-293A cell; GPCR-Ga dataset): Here we systematically quantified ligand-induced interactions between 148 GPCRs and all 11 unique G alpha subunit C-termini. For each receptor, we probed chimeric G alpha subunit activation via a transforming growth factor-alpha (TGF alpha) shedding response in HEK293 cells lacking endogenous Gq/11- and G12/13- signaling.   We defined positive coupling if any member of the subfamily scored LogRAi ≥ -1 and negative coupling if all of the members scored LogRAi < -1 (Figure 3A-B). ROC analysis gives AUC = 0.78 (Figure S4A) when considering high-confidence known coupling data and suggested a threshold of LogRAi ≥ -1.0 for defining true couplings.   The score associated to this interaction has a LogRAi ≥ -1.0.
- GIPR (Gastric inhibitory polypeptide receptor) up-regulates the activity of GNAO1 by binding.
  Evidence (PMID 35302493; Homo sapiens, HEK-293A cell; Subtype(s): GoA, GoB; Source: Bouvier, Martemyanov; Cell line: HEK293T (Bouvier, Martemyanov); % of 1' G protein subtype (GproteinDb merged): 84%): This study describes the development and validation of a genetically encoded ebBRET-based biosensor platform allowing live-cell mapping of GPCR-G protein coupling preferences covering 12 heterotrimeric G proteins. Profiling of 100 therapeutically relevant human GPCRs resulted in 1500 pathway-specific concentration-response curves and revealed a great diversity of coupling profiles ranging from exquisite selectivity to broad promiscuity.In our dataset, which is the first using unmodified GPCRs and Gα proteins (except for Gs), 29% of the receptors coupled to only one family, whereas others displayed more promiscuity by coupling to 2, 3, or 4 families (36%, 25%, and 10%, respectively).
  Evidence (PMID 37742189; Homo sapiens, HEK-293A cell; Subtype(s): GoA, GoB; Source: Bouvier, Martemyanov; Cell line: HEK293T (Bouvier, Martemyanov); % of 1' G protein subtype (GproteinDb merged): 84%): Here, we quantitatively measure the enzymatic activity of GPCRs in living cells and reveal the G protein selectivity of 124 GPCRs with the exact rank order of their G protein preference. Using this information, we establish a classification of GPCRs by functional selectivity, discover the existence of a G12/13-coupled receptor, G15-coupled receptors, and a variety of subclasses for Gi/o-, Gq-, and Gs-coupled receptors, culminating in development of the predictive algorithm of G protein selectivity.
- GLP1R (Glucagon-like peptide 1 receptor) up-regulates the activity of GNAO1 by binding.
  Evidence (PMID 37742189; Homo sapiens, HEK-293A cell; Subtype(s): GoA, GoB; Source: Bouvier, Martemyanov; Cell line: HEK293T (Bouvier, Martemyanov); % of 1' G protein subtype (GproteinDb merged): 77%): Here, we quantitatively measure the enzymatic activity of GPCRs in living cells and reveal the G protein selectivity of 124 GPCRs with the exact rank order of their G protein preference. Using this information, we establish a classification of GPCRs by functional selectivity, discover the existence of a G12/13-coupled receptor, G15-coupled receptors, and a variety of subclasses for Gi/o-, Gq-, and Gs-coupled receptors, culminating in development of the predictive algorithm of G protein selectivity.
  Evidence (PMID 35302493; Homo sapiens, HEK-293A cell; Subtype(s): GoA, GoB; Source: Bouvier, Martemyanov; Cell line: HEK293T (Bouvier, Martemyanov); % of 1' G protein subtype (GproteinDb merged): 77%): This study describes the development and validation of a genetically encoded ebBRET-based biosensor platform allowing live-cell mapping of GPCR-G protein coupling preferences covering 12 heterotrimeric G proteins. Profiling of 100 therapeutically relevant human GPCRs resulted in 1500 pathway-specific concentration-response curves and revealed a great diversity of coupling profiles ranging from exquisite selectivity to broad promiscuity.In our dataset, which is the first using unmodified GPCRs and Gα proteins (except for Gs), 29% of the receptors coupled to only one family, whereas others displayed more promiscuity by coupling to 2, 3, or 4 families (36%, 25%, and 10%, respectively).